One lipid class (a kind of beta-D-galactosyl-(1->3)-N-acetyl-beta-D-galactosaminyl-(1->4)-[alpha-N-glycoloylneuraminosyl-(2->3)]-beta-D-galactosyl-(1->4)-beta-D-glucosyl-(11')-ceramide(1-)), from SwissLipids.
SMILES: C([C@@H]([C@@H]([C@@H](CCCCCCCCCCCCCC)O)O)NC(*)=O)O[C@H]1[C@@H]([C@H]([C@@H]([C@H](O1)CO)O[C@H]2[C@@H]([C@H]([C@H]([C@H](O2)CO)O[C@H]3[C@@H]([C@H]([C@H]([C@H](O3)CO)O)O[C@H]4[C@@H]([C@H]([C@H]([C@H](O4)CO)O)O)O)NC(C)=O)O[C@@]5(C[C@@H]([C@H]([C@@](O5)([C@@H]([C@@H](CO)O)O)[H])NC(CO)=O)O)C([O-])=O)O)O)O

This is Ganglioside GM1(NeuGc)(t18:0).